Aromatase Deficiency (SMP0000565, PW000541)

Organism: Homo sapiens
Category: Metabolite Pathway / Disease

Summary:
Aromatase deficiency is a rare inborn error of metabolism (IEM) and autosomal recessive disorder of mutations in the CYP19A1 gene. The CYP19A1 gene encodes for the enzyme aromatase. Aromatase converts androgens to estrogens which is vital for bone growth and regulation of blood sugar levels. Symptoms of decrease in estrogen and increase androgens such as testosterone can cause impaired female sexual development, unusual bone growth, insulin resistance, and a variety of other symptoms. It presents with virilization of pregnant mothers during the antenatal period, and virilization of female fetuses at birth. Treatments include lifelong hormone therapy. There have been about 20 reported cases of Aromatase Deficiency worldwide.

Reactions:
1. Dihydrotestosterone + NADP <=> Testosterone + NADPH + Hydrogen Ion; catalysed by 3-oxo-5-alpha-steroid 4-dehydrogenase 1 (SRD5A1); EC 1.3.1.22; in Endoplasmic Reticulum Membrane
2. Testosterone + Oxygen + Reduced flavoprotein => Water + 19-Hydroxytestosterone + Oxidized flavoprotein; catalysed by Cytochrome P450 19A1 (CYP19A1); EC 1.14.14.14; in Endoplasmic Reticulum Membrane
3. Oxygen + 19-Hydroxytestosterone + Reduced flavoprotein => 2 Water + Oxidized flavoprotein + 19-Oxotestosterone; catalysed by Cytochrome P450 19A1 (CYP19A1); EC 1.14.14.14; in Cytoplasm
4. Oxygen + 19-Oxotestosterone + Reduced flavoprotein => Estradiol + Formic acid + Oxidized flavoprotein; catalysed by Cytochrome P450 19A1 (CYP19A1); EC 1.14.14.14; in Cytoplasm
5. Estradiol + NADP <=> Estrone + NADPH; catalysed by Estradiol 17-beta-dehydrogenase 1 (HSD17B1); EC 1.1.1.62; in Cytoplasm
6. Estrone + Phosphoadenosine phosphosulfate => Adenosine 3',5'-diphosphate + Estrone sulfate; catalysed by Estrogen sulfotransferase (SULT1E1); EC 2.8.2.4; in Cytoplasm
7. Uridine diphosphate glucuronic acid + Estradiol => 17-β-Estradiol-3-glucuronide + Uridine 5'-diphosphate; catalysed by UDP-glucuronosyltransferase 2B11 (UGT2B11); EC 2.4.1.17; in Endoplasmic Reticulum Membrane
8. Testosterone => Testosterone glucuronide; catalysed by UDP-glucuronosyltransferase 2B17 (UGT2B17); EC 2.4.1.17; in Endoplasmic Reticulum Membrane
9. Testosterone + NAD <=> Androstenedione + Hydrogen Ion + NADH; catalysed by Testosterone 17-beta-dehydrogenase 3 (HSD17B3); EC 1.1.1.64; in Cytoplasm
10. Reduced flavoprotein + Oxygen + Androstenedione => Water + Oxidized flavoprotein + 19-Hydroxyandrost-4-ene-3,17-dione; catalysed by Cytochrome P450 19A1 (CYP19A1); EC 1.14.14.14; in Endoplasmic Reticulum
11. Oxygen + 19-Hydroxyandrost-4-ene-3,17-dione + Reduced flavoprotein => 19-Oxoandrost-4-ene-3,17-dione + 2 Water + Oxidized flavoprotein; catalysed by Cytochrome P450 19A1 (CYP19A1); EC 1.14.14.14; in Cytoplasm
12. Oxygen + 19-Oxoandrost-4-ene-3,17-dione + Reduced flavoprotein => Water + Formic acid + Oxidized flavoprotein + Estrone; catalysed by Cytochrome P450 19A1 (CYP19A1); EC 1.14.14.14; in Cytoplasm
13. 5b-Dihydrotestosterone + NADP <=> Hydrogen Ion + Testosterone + NADPH; catalysed by 3-oxo-5-beta-steroid 4-dehydrogenase (AKR1D1); EC 1.3.1.3; in Cytoplasm
14. 17a-Hydroxypregnenolone => Dehydroepiandrosterone; catalysed by Steroid 17-alpha-hydroxylase/17,20 lyase (CYP17A1); in Endoplasmic Reticulum Membrane
15. Dehydroepiandrosterone + Phosphoadenosine phosphosulfate => Adenosine 3',5'-diphosphate + Dehydroepiandrosterone sulfate; catalysed by Sulfotransferase family cytosolic 2B member 1 (SULT2B1); EC 2.8.2.2; in Cytoplasm
16. Water + Dehydroepiandrosterone sulfate => Sulfate + Dehydroepiandrosterone; catalysed by Steryl-sulfatase (STS); EC 3.1.6.2; in Endoplasmic Reticulum Membrane
17. Dehydroepiandrosterone + NAD => NADH + Androstenedione + Hydrogen Ion; catalysed by 3 beta-hydroxysteroid dehydrogenase/Delta 5-->4-isomerase type 1 (HSD3B1); in Endoplasmic Reticulum Membrane
18. NAD + 17a-Hydroxypregnenolone => NADH + 17-Hydroxyprogesterone + Hydrogen Ion; catalysed by 3 beta-hydroxysteroid dehydrogenase/Delta 5-->4-isomerase type 1 (HSD3B1); in Endoplasmic Reticulum Membrane
19. 17-Hydroxyprogesterone => Androstenedione; catalysed by Steroid 17-alpha-hydroxylase/17,20 lyase (CYP17A1); in Endoplasmic Reticulum Membrane

Linked pathways:
Steroidogenesis (SMP0000130) via 17-Hydroxyprogesterone, 17a-Hydroxypregnenolone

Proteins:
Sulfotransferase family cytosolic 2B member 1 (SULT2B1, O00204); Steryl-sulfatase (STS, P08842); UDP-glucuronosyltransferase 2B17 (UGT2B17, O75795); UDP-glucuronosyltransferase 2B11 (UGT2B11, O75310); 3-oxo-5-alpha-steroid 4-dehydrogenase 1 (SRD5A1, P18405); Estradiol 17-beta-dehydrogenase 1 (HSD17B1, P14061); Testosterone 17-beta-dehydrogenase 3 (HSD17B3, P37058); Estrogen sulfotransferase (SULT1E1, P49888); Reduced flavoprotein; Oxidized flavoprotein; Steroid 17-alpha-hydroxylase/17,20 lyase (CYP17A1, P05093); 3-oxo-5-beta-steroid 4-dehydrogenase (AKR1D1, P51857); Cytochrome P450 19A1 (CYP19A1, P11511); 3 beta-hydroxysteroid dehydrogenase/Delta 5-->4-isomerase type 1 (HSD3B1, P14060)

Metabolites:
17-Hydroxyprogesterone; 17-β-Estradiol-3-glucuronide; 17a-Hydroxypregnenolone; 19-Hydroxyandrost-4-ene-3,17-dione; 19-Hydroxytestosterone; 19-Oxoandrost-4-ene-3,17-dione; 19-Oxotestosterone; 5b-Dihydrotestosterone; Adenosine 3',5'-diphosphate; Androstenedione; Dehydroepiandrosterone; Dehydroepiandrosterone sulfate; Dihydrotestosterone; Estradiol; Estrone; Estrone sulfate; Formic acid; Hydrogen Ion; NAD; NADH; NADP; NADPH; Oxygen; Phosphoadenosine phosphosulfate; Sulfate; Testosterone; Testosterone glucuronide; Uridine 5'-diphosphate; Uridine diphosphate glucuronic acid; Water

References:
PMID 23329769, PMID 8772541, PMID 14623532, PMID 8613010, PMID 8185618, PMID 8530066, PMID 7779757, PMID 2973313, PMID 3390233, PMID 2848247, PMID 2846351, PMID 2779584, PMID 2330005, PMID 9675083, PMID 15489334, PMID 3025870, PMID 3500022